# orotidine-5'-phosphate decarboxylase
KEGG ortholog K01591
Symbol: pyrF
EC: 4.1.1.23

## Reactions catalysed
  Orotidine 5'-phosphate <=> UMP + CO2 (R00965)

## Pathways
  Pyrimidine metabolism (map00240)
  Metabolic pathways (map01100)
  Biosynthesis of cofactors (map01240)

## Modules
  De novo pyrimidine biosynthesis, glutamine (+ PRPP) => UMP (M00051)

## Functional classification
  Enzymes > 4. Lyases > 4.1  Carbon-carbon lyases > 4.1.1  Carboxy-lyases > 4.1.1.23  orotidine-5'-phosphate decarboxylase

## Genes in model organisms
  Saccharomyces cerevisiae (budding yeast): URA3
  Escherichia coli K-12 MG1655: pyrF
  Bacillus subtilis subsp. subtilis 168: pyrF
  Schizosaccharomyces pombe (fission yeast): ura4
  Mycobacterium tuberculosis H37Rv: pyrF
  Pseudomonas aeruginosa PAO1: pyrF
  Synechocystis sp. PCC 6803: pyrF

## Cross-references
  COG: COG0284
  GO: 0004590

## References
  Turnbough CL Jr et al. Nucleotide sequence and characterization of the pyrF operon of Escherichia coli K12. J Biol Chem 262:10239-45 (1987) PMID:2956254
  Losberger C and Ernst JF. Sequence and transcript analysis of the C. albicans URA3 gene encoding orotidine-5'-phosphate decarboxylase. Curr Genet 16:153-8 (1989) PMID:2574635
